MNXR165506: triacylglycerol lipase

Reaction: a fatty acid + a diacylglycerol = a triacylglycerol + H2O
Not balanced or not checked.
Compounds:
- a fatty acid (MNXM1371144; chebi:28868), CO2*, charge -1, SMILES [*]C(=O)[O-]
- a diacylglycerol (MNXM738567; chebi:18035), C3H5O3*3, charge 0, SMILES [*]OCC(CO[*])O[*]
- a triacylglycerol (MNXM732992; chebi:17855), C6H5O6*3, charge 0, SMILES [*]C(=O)OCC(COC([*])=O)OC([*])=O
- H2O (WATER; mnx:WATER), H2O, charge 0, SMILES [H]O[H]
EC numbers: 3.1.1.3 (triacylglycerol lipase); 3.1.1.34 (lipoprotein lipase); 3.1.1.79 (hormone-sensitive lipase)

The same reaction in each source database:
- Rhea 12044: a triacylglycerol + H2O = a diacylglycerol + a fatty acid + H(+)
